# Fur regulon

Organism: Shewanella sp W3-18-1
Source: RegPrecise 3
Regulator type: Transcription factor
Regulation mode: repressor (activator)
Size: 62 genes in 37 operons
Method: comparative genomics reconstruction; positions are relative to the first gene's start codon

Regulated operons:
Operon Sputw3181_0752-Sputw3181_0751
  Site: AAATAATAACCATTCTCATTC at -62 (score 5.6)
  Sputw3181_0752: TonB-dependent outer membrane receptor
  Sputw3181_0751: Periplasmic thioredoxin-family protein
Operon Sputw3181_2565
  Site: GACTGATAATAATTTTCATTT at -59 (score 5.6)
  Sputw3181_2565: Hypothetical protein
Operon Sputw3181_2064
  Site: AAATGATATCGATTCTCGTTT at -2 (score 5.5)
  Sputw3181_2064: Two component transcriptional regulator, Winged helix family
Operon pubA-pubB-pubC-putA-putB
  Site: AAATGATAACGATTTGCATTT at -219 (score 6)
  pubA (Sputw3181_1597): Putrescine monooxygenase, PubA
  pubB (Sputw3181_1596): N-hydroxyputrescine-succinyl CoA transferase, PubB
  pubC (Sputw3181_1595): NTP-dependent putrebactin synthetase, PubC
  putA (Sputw3181_1594): TonB-dependent ferric putrebactin siderophore receptor, PutA
  putB (Sputw3181_1593): Ferric putrebactin reductase, PutB
Operon Sputw3181_4050
  Site: AAATAAAAACACTTCTCATTT at -68 (score 5.6)
  Sputw3181_4050: TonB-dependent siderophore receptor
Operon bfr2-bfr1
  Site: AAATGAGAATGGTTTTTATAA at -126 (score 5.5)
  bfr2 (Sputw3181_3228): Bacterioferritin subunit 2
  bfr1 (Sputw3181_3227): Bacterioferritin subunit 1
Operon omcA3
  Site: TAATGAGATTAATTCTTATTT at -64 (score 5.7)
  omcA3 (Sputw3181_2622): Surface localized undecaheme cytochrome c lipoprotein, UndA
Operon Sden_3064
  Site: AAATAACAATAACTATCATTA at -91 (score 5.1)
  Sden_3064 (Sputw3181_3569): TonB-dependent receptor
Operon Sputw3181_1906
  Site: AAATGCAAATAATAAGCAATT at -48 (score 4.9)
  Sputw3181_1906: Signalling protein with EAL domain
Operon Sputw3181_2648
  Site: GATTGCAAATGATTTTCAATG at -30 (score 4.8)
  Sputw3181_2648: Phosphomannomutase (EC 5.4.2.8) clustering with Aga operon
Operon Sputw3181_2795
  Site: AATTGAGAACTATTCTTATCT at -84 (score 5.6)
  Sputw3181_2795: TonB-dependent heme receptor
Operon Sputw3181_4047
  Site: TAATGAGAATTGTTATCATCT at -59 (score 6)
  Sputw3181_4047: Conserved hypothetical inner membrane protein
Operon tonB
  Site: AAATGGTAATCATTATCATTT at -75 (score 6.1)
  tonB (Sputw3181_3202): TonB mediated energy transduction system, energy transducer component, TonB
Operon exbB-exbD
  Site: AAATGATAATTATCATGATTA at -31 (score 5.2)
  exbB (Sputw3181_3203): TonB mediated energy transduction system, inner membrane component, ExbB
  exbD (Sputw3181_3204): TonB mediated energy transduction system, inner membrane component, ExbD
Operon Sputw3181_3776
  Site: TAATGTTAATCATTATCATTC at -77 (score 5.3)
  Sputw3181_3776: TonB-dependent receptor
Operon Sputw3181_3812-Sputw3181_3811-Sputw3181_3810-Sputw3181_3809-Sputw3181_3808-Sputw3181_3807
  Site: AATTGATAACTATTCTCATTG at -53 (score 5.7)
  Sputw3181_3812: TonB-dependent receptor
  Sputw3181_3811: Transcriptional regulator, TetR family
  Sputw3181_3810: Ferric siderophore ABC transporter, permease protein
  Sputw3181_3809: Ferric siderophore ABC transporter, permease protein
  Sputw3181_3808: Ferric siderophore ABC transporter, ATP-binding protein
  Sputw3181_3807: Putative iron transport protein
Operon Sputw3181_2432
  Site: AAATGAGAATTATTGTCATCT at -101 (score 6)
  Sputw3181_2432: TonB-dependent siderophore receptor
Operon Sbal_0657
  Site: TAACGATAATTATTATCATTT at -101 (score 5.8)
  Sbal_0657 (Sputw3181_0762): Hypothetical protein
Operon ftn
  Site: AAATGAAAATCATTTTTATCA at -131 (score 5.7)
  ftn (Sputw3181_3940): Ferritin, Ftn
Operon Sputw3181_2168
  Sites: TAATACGAATTGTTATCAATA at -85 (score 5.2); TATTGATAATTGTTTTCAATT at -59 (score 5.7)
  Sputw3181_2168: TonB-dependent siderophore receptor
Operon Sputw3181_0090
  Site: AAATGAAAACTATTCGTAATA at -21 (score 5.3)
  Sputw3181_0090: TonB-dependent siderophore receptor
Operon feoA-feoB
  Site: AATTGAAAACTATTATCGTTA at -123 (score 5.4)
  feoA (Sputw3181_2621): Ferrous iron transport protein A
  feoB (Sputw3181_2620): Ferrous iron transport protein B
Operon Sputw3181_0546-Sputw3181_0547-Sputw3181_0548
  Site: TATTGCGAATTGTTATCAATA at -182 (score 5.2)
  Sputw3181_0546: Iron-regulated inner membrane protein
  Sputw3181_0547: Iron-regulated inner membrane protein
  Sputw3181_0548: Iron-regulated membrane protein
Operon hmuA-huvX-Sputw3181_3199
  Site: AAATGATAATGATTACCATTT at -178 (score 6.1)
  hmuA (Sputw3181_3201): TonB-dependent haem/haemoglobin receptor, HmuA
  huvX (Sputw3181_3200): Putative heme iron utilization protein
  Sputw3181_3199: Pyridoxamine 5'-phosphate oxidase-related putative heme iron utilization protein
Operon Sputw3181_1054-Sputw3181_1055-Sputw3181_1056
  Site: GTTTGATAATAAATATCATTT at -93 (score 5.2)
  Sputw3181_1054: Inner membrane protein with PepSY TM helix
  Sputw3181_1055: Putative exported protein
  Sputw3181_1056: putative exported protein
Operon Sputw3181_2183
  Site: CATTAAGAATAATTATCATTC at -48 (score 5.1)
  Sputw3181_2183: TonB-dependent receptor
Operon fbpA-fbpB-fbpC
  Site: AAGTGATAACTATTATCATTA at -74 (score 5.8)
  fbpA (Sputw3181_0714): ABC iron(III) transporter, periplasmic ligand-binding subunit, FbpA
  fbpB (Sputw3181_0715): ABC iron(III) transporter, inner membrane subunit, FbpB
  fbpC (Sputw3181_0716): ABC iron(III) transporter, ATPase subunit, FbpC
Operon Sputw3181_0403
  Site: TATTGAAAATTGTTCTCATTT at -52 (score 5.9)
  Sputw3181_0403: TonB-dependent receptor
Operon viuA
  Site: AAATGATAATCCTTCTCAGTT at -101 (score 5.6)
  viuA (Sputw3181_3878): TonB-dependent receptor
Operon Sputw3181_1285-Sputw3181_1284-Sputw3181_1283
  Site: AAATGATATCGTTTATCATTT at -196 (score 5.5)
  Sputw3181_1285: Conserved hypothetical protein
  Sputw3181_1284: Iron-regulated membrane protein
  Sputw3181_1283: Conserved hypothetical inner membrane protein
Operon COG3182-Sfri_2547
  Sites: AATTGAAAACAATTATCAATA at -90 (score 5.7); TATTGATAACAATTCGTATTA at -64 (score 5.2)
  COG3182 (Sputw3181_2167): PepSY-associated TM helix domain-containing protein
  Sfri_2547 (Sputw3181_2166): Conserved hypothetical protein
Operon Sputw3181_1308-yceI
  Site: TTATGATAATGGATATTGTTT at -60 (score 4.6)
  Sputw3181_1308: Cytochrome B561
  yceI (Sputw3181_1309): Protein yceI precursor
Operon SO4423.1
  Site: TAACGAAAATCGTTATCATTT at -97 (score 5.6)
  SO4423.1 (Sputw3181_0255): TonB-dependent ferric achromobactin receptor
Operon Sputw3181_2867
  Site: AAATACAAATCATTACTATTC at -49 (score 4.7)
  Sputw3181_2867: TonB-dependent receptor
Operon Sputw3181_3569
  Site: AAATAACAATAACTATCATTA at -91 (score 5.1)
  Sputw3181_3569: TonB-dependent siderophore receptor
Operon Sputw3181_1332
  Site: AGATGATAATGATTATCAATT at -40 (score 6)
  Sputw3181_1332: Hypothetical inner membrane protein
Operon bfd
  Site: ATTTGATAAGCGTTTTCATTT at -54 (score 5.3)
  bfd (Sputw3181_0646): Bacterioferritin-associated ferredoxin

Biological process: Iron homeostasis
Effector: Iron ion, (Fe2+)
Regulator family: FUR
Regulator locus tag: Sputw3181_1745
Regulog: Fur - Shewanellaceae
